L-arabinan degradation in Aspergillus oryzae (strain ATCC 42149 / RIB 40) (Yellow koji mold)

Class: Glycan metabolism

Member: Probable alpha-L-arabinofuranosidase A, gene abfA, UniProt Q2U790, EC 3.2.1.55
  Hydrolysis of terminal non-reducing alpha-L-arabinofuranoside residues in alpha-L-arabinosides.
  Location: Secreted
Member: Alpha-L-arabinofuranosidase B, gene abfB, UniProt Q2UIM2, EC 3.2.1.55
  Hydrolysis of terminal non-reducing alpha-L-arabinofuranoside residues in alpha-L-arabinosides.
  Location: Secreted
Member: Probable arabinan endo-1,5-alpha-L-arabinosidase A, gene abnA, UniProt Q2U8C6, EC 3.2.1.99
  Endohydrolysis of (1->5)-alpha-arabinofuranosidic linkages in (1->5)-arabinans.
  Location: Secreted
Member: Probable arabinan endo-1,5-alpha-L-arabinosidase B, gene abnB, UniProt Q2UI74, EC 3.2.1.99
  Endohydrolysis of (1->5)-alpha-arabinofuranosidic linkages in (1->5)-arabinans.
  Location: Secreted
Member: Probable arabinan endo-1,5-alpha-L-arabinosidase C, gene abnC, UniProt Q2U1X8, EC 3.2.1.99
  Endohydrolysis of (1->5)-alpha-arabinofuranosidic linkages in (1->5)-arabinans.
  Location: Secreted
